A human signalling or metabolic network element (an asterisk marks a variant)

Definition
Ganglioside == MAG -> (TUBA+TUBB),DYNLL1

Steps
1. Ganglioside ((D-Galactosyl-N-acetyl-D-galactosaminyl-(N-acetylneuraminyl)-D-galactosyl-D-glucosylceramide, N-Acetylneuraminyl-D-galactosyl-N-acetyl-D-galactosaminyl-(N-acetylneuraminyl)-D-galactosyl-D-glucosylceramide, GD1b, GT1b)) forms a complex with MAG.
2. MAG activates (TUBA+TUBB),DYNLL1 (((TUBA1A, TUBA1B, TUBA1C, TUBA3C, TUBA3D, TUBA3E, TUBA4A, TUBA8)+(TUBB, TUBB1, TUBB2A, TUBB2B, TUBB3, TUBB4A, TUBB4B, TUBB6, TUBB8)), DYNLL1).

Metabolites
GM1 (C04911)
GD1a (C04927)
GD1b (C06141)
GT1b (C06140)

Genes
MAG; myelin associated glycoprotein (GeneID 4099)
TUBA1A; tubulin alpha 1a (GeneID 7846)
TUBA1B; tubulin alpha 1b (GeneID 10376)
TUBA1C; tubulin alpha 1c (GeneID 84790)
TUBA3C; tubulin alpha 3c (GeneID 7278)
TUBA3D; tubulin alpha 3d (GeneID 113457)
TUBA3E; tubulin alpha 3e (GeneID 112714)
TUBA4A; tubulin alpha 4a (GeneID 7277)
TUBA8; tubulin alpha 8 (GeneID 51807)
TUBB; tubulin beta class I (GeneID 203068)
TUBB1; tubulin beta 1 class VI (GeneID 81027)
TUBB2A; tubulin beta 2A class IIa (GeneID 7280)
TUBB2B; tubulin beta 2B class IIb (GeneID 347733)
TUBB3; tubulin beta 3 class III (GeneID 10381)
TUBB4A; tubulin beta 4A class IVa (GeneID 10382)
TUBB4B; tubulin beta 4B class IVb (GeneID 10383)
TUBB6; tubulin beta 6 class V (GeneID 84617)
TUBB8; tubulin beta 8 class VIII (GeneID 347688)
DYNLL1; dynein light chain LC8-type 1 (GeneID 8655)

The network described above: Ganglioside-MAG signaling
KEGG network element N01939, Homo sapiens
Type: Reference

Network maps
IgSF CAM signaling (nt06546)

Pathways
IGSF CAM signaling (hsa04517)

References
Raasakka A and Kursula P. Flexible Players within the Sheaths: The Intrinsically Disordered Proteins of Myelin in Health and Disease. Cells 9:cells9020470 (2020) PMID:32085570
